MNXR113933: S-adenosyl-L-methionine:(R)-reticuline 7-O-methyltransferase

Reaction: S-adenosyl-L-homocysteine (MNXM1102167) + H(+) (MNXM1) + (R)-laudanine (MNXM30318) = S-adenosyl-L-methionine (MNXM1363767) + (R)-reticuline (MNXM1699)
Mass and charge balanced.
EC numbers: 2.1.1.-; 2.1.1.291 ((R,S)-reticuline 7-O-methyltransferase)

The same reaction in each source database:
- KEGG R10606 (S-adenosyl-L-methionine:(R)-reticuline 7-O-methyltransferase): (R)-Reticuline + S-Adenosyl-L-methionine <=> (-)-Laudanidine + S-Adenosyl-L-homocysteine
- MetaCyc RXN-8701: S-adenosyl-L-methionine + (R)-reticuline => (R)-laudanine + S-adenosyl-L-homocysteine + H+
- Rhea 38907: (R)-reticuline + S-adenosyl-L-methionine = (R)-laudanine + S-adenosyl-L-homocysteine + H(+)
- ModelSEED rxn15790 (S-adenosyl-L-methionine:(R)-reticuline methyltransferase 7-O-methyltransferase; R08788): S-Adenosyl-L-methionine + (R)-Reticuline = S-Adenosyl-homocysteine + H+ + (-)-Laudanidine
